A drug

Efficacy
* Pulmonary surfactant

Name of this drug: Beractant (USAN)
KEGG drug D03096
Also called: Survanta (TN)

Comment
* prevention and treatment of Respiratory distress syndrome (RDS) in premature infant
* Product: D03096<US>

Cross-references
* CAS: 108778-82-1
* PubChem: 17397251
